OptFlux repository model iVS941: manganese oxidation I
Organism: Methanosarcina acetivorans C2A
1 reaction and 1 gene.
The model file names no subsystems; reactions are grouped by the subsystem or pathway that their identifiers have in BiGG, VMH, KEGG or MetaCyc, so a group may be only a fragment of its pathway.

reaction | equation | compartment | EC | gene rule | PMID
R00011: n II hydrogen peroxide oxidoreductase | 2 Mn2 + 2 H2O <-> Hydrogen peroxide + 2 Mn2 + 2 H | cytosol | - | MA_RS07405 | -